Curated chemical-gene interactions, Comparative Toxicogenomics Database
Organism: Mus musculus

The compound results in increased expression of protein:
- Bax, Bnip1, Clu (PMID 15052282)

The compound results in decreased expression of protein:
- Bcl2 (PMID 15052282)
- Lep (PMID 9002984)

The compound results in decreased expression of mRNA:
- Lep (PMID 9002984)

Interactions in context:
- ADCY6 protein affects the susceptibility to the compound (PMID 12393090)
- AHSG protein affects the susceptibility to the compound (PMID 16177000)
- CREM protein affects the susceptibility to the compound (PMID 12475904)
- CTF1 protein affects the susceptibility to the compound (PMID 17150369)
- the compound inhibits the reaction [Lipopolysaccharides results in increased expression of CXCL2 mRNA] (PMID 11605937)
- DBH protein affects the susceptibility to the compound (PMID 10338466)
- DMD gene mutant form results in increased susceptibility to the compound (PMID 17440445)
- EGFR gene mutant form results in decreased susceptibility to the compound (PMID 18599591)
- FGF2 protein affects the susceptibility to the compound (PMID 10491406)
- GSK3B gene mutant form affects the susceptibility to the compound (PMID 17901358)
- the compound inhibits the reaction [Lipopolysaccharides results in increased expression of IL10 protein] (PMID 11605937)
- the compound inhibits the reaction [Lipopolysaccharides results in increased expression of IL6 mRNA] (PMID 11605937)
- the compound inhibits the reaction [Lipopolysaccharides results in increased expression of IL6 protein] (PMID 11605937)
- ITGB1 protein affects the susceptibility to the compound (PMID 11884376)
- KCNJ11 protein affects the reaction [[Manganese co-treated with the compound] results in increased abundance of Calcium] (PMID 17189350)
- KCNJ11 protein affects the susceptibility to the compound (PMID 17189350)
- LEPR protein affects the susceptibility to the compound (PMID 20175764)
- MB protein affects the susceptibility to the compound (PMID 10468637)
- NOS1 protein affects the susceptibility to the compound (PMID 16344403)
- NOS2 protein affects the susceptibility to the compound (PMID 11489778)
- PPP2CA protein affects the susceptibility to the compound (PMID 15247211)
- PRKCE protein affects the susceptibility to the compound (PMID 15242976)
- PROP1 gene mutant form results in decreased susceptibility to the compound (PMID 19414510)
- S100A1 gene mutant form results in increased susceptibility to the compound (PMID 18645228)
- SGCD affects the susceptibility to the compound (PMID 20675662)
- VEGFA protein affects the susceptibility to the compound (PMID 11599061, 19237429)

Effects on cell and tissue processes:
- the compound promotes the reaction [INS protein results in increased establishment of protein localization to plasma membrane], in 3T3-L1 Cells (PMID 30591588)
- the compound promotes the reaction [[INS protein results in increased establishment of protein localization to plasma membrane] which affects the localization of SLC2A4 protein], in 3T3-L1 Cells (PMID 30591588)
- the compound results in increased gamma-aminobutyric acid import, in Frontal Lobe (PMID 30170018)
- the compound affects regulation of heart rate, in Heart (PMID 32144343)
- the compound results in increased regulation of heart rate, in Heart (PMID 18408133)

Compound: Dobutamine (MeSH D004280)
